2'-deamino-2'-hydroxyneamine:2-oxoglutarate aminotransferase
KEGG reaction R10094

Equation
2'-Deamino-2'-hydroxyneamine + 2-Oxoglutarate <=> 2'-Deamino-2'-hydroxy-6'-dehydroparomamine + L-Glutamate

Compounds
L-Glutamate (C00025, C5H9NO4)
2-Oxoglutarate (C00026, C5H6O5)
2'-Deamino-2'-hydroxyneamine (C20350, C12H25N3O7)
2'-Deamino-2'-hydroxy-6'-dehydroparomamine (C20351, C12H22N2O8)

Substrate-product pairs
L-Glutamate / 2-Oxoglutarate (RC00006)
2'-Deamino-2'-hydroxyneamine / 2'-Deamino-2'-hydroxy-6'-dehydroparomamine (RC02401)

Pathways
Neomycin, kanamycin and gentamicin biosynthesis (map00524)
Biosynthesis of secondary metabolites (map01110)

Enzymes
2'-deamino-2'-hydroxyneamine transaminase (EC 2.6.1.94)

Orthologs
neamine transaminase / 2'-deamino-2'-hydroxyneamine transaminase (kacL, K20568)

Cross-references
RHEA: 34302
